A drug

[Properties]
- Formula: CH4Cl2O6P2
- Exact mass: 243.8860
- Mol weight: 244.89

[Efficacy]
- Antiresorptive

[Class]
- Musculo-skeletal system agent
- DG03232  Osteoporosis agent
- DG01600  Bisphosphonate

Name of this drug: Clodronic acid (USAN/INN)
KEGG drug D03545

[Classification]
- Anatomical Therapeutic Chemical (ATC) classification > M MUSCULO-SKELETAL SYSTEM > M05 DRUGS FOR TREATMENT OF BONE DISEASES > M05B DRUGS AFFECTING BONE STRUCTURE AND MINERALIZATION > M05BA Bisphosphonates > M05BA02 Clodronic acid
- Drug groups > Musculo-skeletal system agent > DG03232  Osteoporosis agent > DG01600  Bisphosphonate > DG00781  Clodronic acid

[Comment]
- Bisphosphonate
- ATC code: M05BA02
- Chemical structure group: DG00781

[Cross-references]
- CAS: 10596-23-3
- PubChem: 47205854
- ChEBI: 110423
- LigandBox: D03545
- J-GLOBAL: J10.448E
